# Pirlimycin (INN)
KEGG drug D08391
Also called: Pirsue [veterinary] (TN)

[Properties]
  Formula: C17H31ClN2O5S
  Exact mass: 410.1642
  Mol weight: 410.96

[Efficacy]
  Antibacterial, Protein biosynthesis inhibitor

[Targets]
  50S ribosomal subunit

[Pathways of the targets]
  Ribosome (ko03010)

[Class]
  Antibacterial
  DG01578  Lincosamide antibiotic

[Classification]
  Drug groups > Antibacterial > DG01578  Lincosamide antibiotic > DG01577  Pirlimycin
  Antimicrobials > Antibacterials > Protein biosynthesis inhibitor > Lincosamide

[Comment]
  Lincosamide
  Chemical structure group: DG01577

[Cross-references]
  CAS: 79548-73-5
  PubChem: 96025077
  ChEBI: 201427
  LigandBox: D08391
  NIKKAJI: J32.482E
